Ribose Metabolism in Pseudomonas putida
Subsystem of Taffi2014 - Extension of metabolic reconstruction of Pseudomonas putida KT2440 with aerobic pathway of PCBs degradation (BioModels MODEL1407250000), a genome-scale metabolic model of Pseudomonas putida. It holds 4 reactions and 3 genes.

1. phosphopentomutase (PPM), EC 5.4.2.7
   alpha-D-Ribose 1-phosphate ⇌ alpha-D-Ribose 5-phosphate  (cytoplasm)
   Genes: PP_1777

2. phosphoribosylpyrophosphate synthetase (PRPPS), EC 2.7.6.1
   ATP + alpha-D-Ribose 5-phosphate ⇌ AMP + H+ + 5-Phospho-alpha-D-ribose 1-diphosphate  (cytoplasm)
   Genes: PP_0722
   Evidence: PMID 12534463

3. ribose 1-phosphokinase (R1PK)
   ATP + alpha-D-Ribose 1-phosphate → ADP + H+ + D-Ribose 1,5-bisphosphate  (cytoplasm)

4. ribose-1,5-bisphosphokinase (R15BPK), EC 2.7.4.23
   ATP + D-Ribose 1,5-bisphosphate → ADP + 5-Phospho-alpha-D-ribose 1-diphosphate  (cytoplasm)
   Genes: PP_4469
   Evidence: PMID 12534463